picoxystrobin
Mus musculus, Comparative Toxicogenomics Database, MeSH C556557

Effects on cell and tissue processes:
- picoxystrobin results in increased negative regulation of hh target transcription factor activity, in NIH 3T3 Cells (PMID 30818834)
- picoxystrobin inhibits the reaction [Vitamin A results in increased positive regulation of retinoic acid receptor signaling pathway], in Embryo, Mammalian, Fibroblasts, Cell Line (PMID 30818834)
